Organism: Homo sapiens
Source: CollecTRI
Content: signed transcription factor to target gene interactions collected from curated and text-mined resources

Activated targets (2):
- IL2 (interleukin 2): CytReg, ExTRI; PMID 23275607
- LNPEP (leucyl and cystinyl aminopeptidase): SIGNOR; PMID 15894523

Targets with no sign in the literature, counted as activated by default (3):
- FOXP3 (forkhead box P3): ExTRI, IntAct, NTNU curated; PMID 20226531
- INPP5D (inositol polyphosphate-5-phosphatase D): ExTRI; PMID 20602434
- IL2RA (interleukin 2 receptor subunit alpha): ExTRI; PMID 20226531

Transcription factor: IKZF2 (IKAROS family zinc finger 2)
